Relations of Homo sapiens nonanedioic acid in Recon X, through Pathway Commons
Pathway Commons derived these pairs by rule from the database's reactions. Any PMIDs belong to those reactions, and may not test the pair.

nonanedioic acid reacts with (E)-4-oxonon-2-enal [PMID 11408659, 11686005]; 3,4-Epoxynonanal [PMID 11408659, 11686005].